Reactions and enzymes of one metabolic pathway
1. L-3-hydroxyisobutyrate + NAD+ = L-2-methyl-3-oxopropionate + NADH
   enzyme: 2-hydroxymethylglutarate dehydrogenase (EC 1.1.1.291); 3-hydroxyisobutyrate dehydrogenase (EC 1.1.1.31) [Homo sapiens HIBADH; Mus musculus Hibadh; Arabidopsis thaliana At4g29120, At1g71170, At1g71180, At4g20930]; 3-hydroxyacyl-CoA dehydrogenase (EC 1.1.1.35) [Homo sapiens EHHADH, HSD17B10, HADH; Mus musculus Ehhadh, Hsd17b10, Hadh; Escherichia coli K-12 fadB, fadJ; Arabidopsis thaliana AIM1, MFP2; Bacillus subtilis subsp. subtilis str. 168 fadN]
   note: natural substrates
   ids: KEGG R05066; MetaCyc 3-HYDROXYISOBUTYRATE-DEHYDROGENASE-RXN; SABIO-RK 4693; BRENDA BS188039
2. L-valine + 2-oxoglutarate = 3-methyl-2-oxobutanoate + L-glutamate
   enzyme: 2-aminoadipate transaminase (EC 2.6.1.39) [Homo sapiens AADAT; Mus musculus Aadat; Saccharomyces cerevisiae S288C ARO8]; branched-chain-amino-acid transaminase (EC 2.6.1.42) [Homo sapiens BCAT1, BCAT2; Mus musculus Bcat1, Bcat2; Saccharomyces cerevisiae S288C BAT1, BAT2; Escherichia coli K-12 ilvE; Arabidopsis thaliana BCAT1, BCAT2, BCAT3, BCAT5, BCAT6; Bacillus subtilis subsp. subtilis str. 168 ilvE, ilvK]; leucine transaminase (EC 2.6.1.6); valine-pyruvate transaminase (EC 2.6.1.66) [Escherichia coli K-12 avtA]; (R)-amine:2-oxo acid transaminase (EC 2.6.1.B21)
   note: Also acts on L-isoleucine and L-leucine.; natural substrates
   ids: KEGG R01214; MetaCyc BRANCHED-CHAINAMINOTRANSFERVAL-RXN; SABIO-RK 1446; BRENDA BS356553
3. L-3-Aminoisobutanoate + 2-Oxoglutarate <=> (S)-Methylmalonate semialdehyde + L-Glutamate
   enzyme: (S)-3-amino-2-methylpropionate transaminase (EC 2.6.1.22) [Homo sapiens ABAT; Mus musculus Abat; Bacillus subtilis subsp. subtilis str. 168 gabT]
   note: natural substrates
   ids: KEGG R04188; MetaCyc 2.6.1.22-RXN; SABIO-RK 3906
4. (S)-3-hydroxy-2-methylpropanoyl-CoA + H2O = CoA + (S)-3-hydroxy-2-methylpropanoate
   enzyme: 3-hydroxyisobutyryl-CoA hydrolase (EC 3.1.2.4) [Homo sapiens HIBCH; Mus musculus Hibch; Saccharomyces cerevisiae S288C EHD3; Arabidopsis thaliana CHY1, At2g30650, At2g30660]
   note: natural substrates
   ids: KEGG R05064; MetaCyc 3-HYDROXYISOBUTYRYL-COA-HYDROLASE-RXN; SABIO-RK 4692; BRENDA BS364470,BS446008
5. 2-Methylprop-2-enoyl-CoA + H2O <=> (S)-3-Hydroxyisobutyryl-CoA
   enzyme: short-chain-enoyl-CoA hydratase (EC 4.2.1.150); enoyl-CoA hydratase (EC 4.2.1.17) [Homo sapiens HADHA, ECHS1, EHHADH; Mus musculus Hadha, Echs1, Ehhadh; Escherichia coli K-12 fadB, fadJ, paaF; Arabidopsis thaliana AIM1, ECHIA, At4g16800, MFP2; Bacillus subtilis subsp. subtilis str. 168 fadB]
   note: natural substrates
   ids: KEGG R04224; MetaCyc METHYLACYLYLCOA-HYDROXY-RXN; SABIO-RK 3935
6. isobutanoyl-CoA + oxidized electron-transfer flavoprotein + H+ = methylacrylyl-CoA + reduced electron-transfer flavoprotein
   enzyme: short-chain 2-methylacyl-CoA dehydrogenase (EC 1.3.8.5) [Homo sapiens ACAD8, ACADSB; Mus musculus Acad8, Acadsb]
   note: natural substrates, generic, protein
   ids: MetaCyc MEPROPCOA-FAD-RXN
7. (S)-methylmalonate-semialdehyde + coenzyme A + NAD+ + H2O = propanoyl-CoA + hydrogencarbonate + NADH + H+
   enzyme: methylmalonate-semialdehyde dehydrogenase (CoA-acylating) (EC 1.2.1.27) [Homo sapiens ALDH6A1; Mus musculus Aldh6a1; Arabidopsis thaliana ALDH6B2; Bacillus subtilis subsp. subtilis str. 168 iolA]
   note: Also converts 3-oxopropanoate into acetyl-CoA.  The reaction occurs in two steps with the decarboxylation process preceding CoA-binding.  Bicarbonate rather than CO(2) is released as a final product.; natural substrates
   ids: MetaCyc RXN-11213
8. 3-methyl-2-oxobutanoate + CoA + NAD+ = 2-methylpropanoyl-CoA + CO2 + NADH + H+
   enzyme: pyruvate dehydrogenase system (EC 1.2.1.104); branched-chain alpha-keto acid dehydrogenase system (EC 1.2.1.25); 3-methyl-2-oxobutanoate dehydrogenase (2-methylpropanoyl-transferring) (EC 1.2.4.4) [Homo sapiens BCKDHA, BCKDHB; Mus musculus Bckdha, Bckdhb; Arabidopsis thaliana At1g21400, At5g09300, BCDH BETA1, DIN4; Bacillus subtilis subsp. subtilis str. 168 bfmBAA, bfmBAB]; [3-methyl-2-oxobutanoate dehydrogenase (acetyl-transferring)] kinase (EC 2.7.11.4) [Homo sapiens BCKDK; Mus musculus Bckdk]
   note: multi-step reaction   possibly identical to branched-chain alpha-keto acid dehydrogenase complex (see R01701+R02662+R07618); natural substrates, multi-step reaction
   ids: KEGG R01210; MetaCyc 1.2.1.25-RXN; SABIO-RK 1443; BRENDA BR36775
Gene names in square brackets are Swiss-Prot proteins with that EC number.

Pathway: L-valine degradation I (MetaCyc pathway; reactions matched in BKMS-react)